arginine and proline metabolism in an organism that the file does not name
Subsystem of OptFlux repository model iJK849, a genome-scale metabolic model of an organism that the file does not name. It holds 5 reactions.

reaction | equation | compartment | EC | gene rule | PMID
GLUT5K: glutamate 5-kinase | ATP C10H12N5O13P3 + glu => ADP C10H12N5O10P2 + glutmylp | cytosol | - | - | -
GLUT5SEM_P: glutamate-5-semialdehyde dehydrogenase | glutmylp + NADPH + H+ => glu5 + Phosphate + NADP+ | cytosol | - | - | -
ORNOXAT: L-ornithine:2-oxoglutarate aminotransferase | glu5 <=> p5c + H2O | cytosol | - | - | -
PROOX: proline oxidase | p5c + NADH + H+ => pro + NAD+ | cytosol | - | - | -
PRONADP: L-Proline:NADP+ 5-oxidoreductase | p5c + NADPH + H+ => pro + NADP+ | cytosol | - | - | -